One subsystem of iECABU_c1320, a genome-scale metabolic model of Escherichia coli ABU 83972: 246 reactions and 24 genes (part 1 of 2).

1. Acyl-(acyl carrier protein):phosphate acyltransferase (C16:1)
   H+ + Cis-hexadec-9-enoyl-[acyl-carrier protein] (n-C16:1) + Phosphate => Acyl carrier protein + Hexadecanoyl-phosphate (n-C16:1)  (cytosol)
   Genes: acpP and plsX
   MetaNetX MNXR95399

2. Acyl-phosphate:glycerol-3-phosphate acyltransferase (C16:1)
   Glycerol 3-phosphate + Hexadecanoyl-phosphate (n-C16:1) => 1-hexadec-9-enoyl-sn-glycerol 3-phosphate + H+ + Phosphate  (cytosol)
   Genes: ygiH
   MetaNetX MNXR95873

3. 1-hexadec-7-enoyl-sn-glycerol 3-phosphate O-acyltransferase (n-C16:1), EC 2.3.1.51
   1-hexadec-9-enoyl-sn-glycerol 3-phosphate + Cis-hexadec-9-enoyl-[acyl-carrier protein] (n-C16:1) => Acyl carrier protein + 1,2-dihexadec-9-enoyl-sn-glycerol 3-phosphate  (cytosol)
   Genes: plsC
   MetaNetX MNXR95564

4. CDP-diacylglycerol synthetase (n-C16:1), EC 2.7.7.41
   CTP + H+ + 1,2-dihexadec-9-enoyl-sn-glycerol 3-phosphate => CDP-1,2-dihexadec-9-enoylglycerol + Diphosphate  (cytosol)
   Genes: cdsA1
   MetaNetX MNXR97159

5. CDP-Diacylglycerol pyrophostatase (n-C16:1), EC 3.6.1.26
   CDP-1,2-dihexadec-9-enoylglycerol + H2O => CMP + 2 H+ + 1,2-dihexadec-9-enoyl-sn-glycerol 3-phosphate  (cytosol)
   Genes: cdh
   MetaNetX MNXR96505

6. Phosphatidate phosphatase (n-C16:1)
   H2O + 1,2-dihexadec-9-enoyl-sn-glycerol 3-phosphate => 1,2-Diacyl-sn-glycerol (dihexadec-9-enoyl, n-C16:1) + Phosphate  (cytosol)
   Genes: pgpB
   MetaNetX MNXR102353

7. Diacylglycerol kinase (n-C16:1)
   1,2-Diacyl-sn-glycerol (dihexadec-9-enoyl, n-C16:1) + ATP => ADP + H+ + 1,2-dihexadec-9-enoyl-sn-glycerol 3-phosphate  (cytosol)
   Genes: dgkA
   MetaNetX MNXR97097

8. Phosphatidylglycerol synthase (n-C16:1), EC 2.7.8.5
   CDP-1,2-dihexadec-9-enoylglycerol + Glycerol 3-phosphate => CMP + H+ + Phosphatidylglycerophosphate (dihexadec-9-enoyl, n-C16:1)  (cytosol)
   Genes: pgsA
   MetaNetX MNXR102594

9. Phosphatidylglycerol phosphate phosphatase (n-C16:1), EC 3.1.3.27
   H2O + Phosphatidylglycerophosphate (dihexadec-9-enoyl, n-C16:1) => Phosphatidylglycerol (dihexadec-9-enoyl, n-C16:1) + Phosphate  (cytosol)
   Genes: pgpB or pgpA
   MetaNetX MNXR102565

10. Cyclopropane fatty acid synthase (Phosphatidylglycerol, n-C16:0), EC 2.1.1.79
   2 S-Adenosyl-L-methionine + Phosphatidylglycerol (dihexadec-9-enoyl, n-C16:1) => 2 S-Adenosyl-L-homocysteine + Cyclopropane phosphatidylglycerol (dihexadec-9,10-cyclo-anoyl, n-C16:0 cyclo) + 2 H+  (cytosol)
   Genes: cfa
   MetaNetX MNXR96653

11. Lysophospholipase L2 (acyltransferase, 2-acyl-glycerophosphoglycerol, n-C16:1)
   2-Acyl-sn-glycero-3-phosphoglycerol (n-C16:1) + Phosphatidylglycerol (dihexadec-9-enoyl, n-C16:1) => Acyl phosphatidylglycerol (n-C16:1) + Glycerophosphoglycerol  (cytosol)
   Genes: pldB
   MetaNetX MNXR101180

12. Glycerophosphodiester phosphodiesterase (Glycerophosphoglycerol), EC 3.1.4.46
   Glycerophosphoglycerol + H2O => Glycerol 3-phosphate + Glycerol + H+  (cytosol)
   Genes: ugpQ
   MetaNetX MNXR100413

13. Acyl-phosphate:glycerol-3-phosphate acyltransferase (C12:0)
   Dodecanoly-phosphate (n-C12:0) + Glycerol 3-phosphate => 1-dodecanoyl-sn-glycerol 3-phosphate + H+ + Phosphate  (cytosol)
   Genes: ygiH
   MetaNetX MNXR95869

14. 1-tetradecanoyl-sn-glycerol 3-phosphate O-acyltransferase (n-C12:0), EC 2.3.1.51
   1-dodecanoyl-sn-glycerol 3-phosphate + Dodecanoyl-ACP (n-C12:0ACP) => Acyl carrier protein + 1,2-didodecanoyl-sn-glycerol 3-phosphate  (cytosol)
   Genes: plsC
   MetaNetX MNXR95558

15. CDP-diacylglycerol synthetase (n-C12:0), EC 2.7.7.41
   CTP + H+ + 1,2-didodecanoyl-sn-glycerol 3-phosphate => CDP-1,2-didodecanoylglycerol + Diphosphate  (cytosol)
   Genes: cdsA1
   MetaNetX MNXR97154

16. CDP-Diacylglycerol pyrophostatase (n-C12:0), EC 3.6.1.26
   CDP-1,2-didodecanoylglycerol + H2O => CMP + 2 H+ + 1,2-didodecanoyl-sn-glycerol 3-phosphate  (cytosol)
   Genes: cdh
   MetaNetX MNXR96500

17. Phosphatidate phosphatase (n-C12:0)
   H2O + 1,2-didodecanoyl-sn-glycerol 3-phosphate => 1,2-Diacyl-sn-glycerol (didodecanoyl, n-C12:0) + Phosphate  (cytosol)
   Genes: pgpB
   MetaNetX MNXR102347

18. Diacylglycerol kinase (n-C12:0)
   1,2-Diacyl-sn-glycerol (didodecanoyl, n-C12:0) + ATP => ADP + H+ + 1,2-didodecanoyl-sn-glycerol 3-phosphate  (cytosol)
   Genes: dgkA
   MetaNetX MNXR97091

19. Phosphatidylglycerol synthase (n-C12:0), EC 2.7.8.5
   CDP-1,2-didodecanoylglycerol + Glycerol 3-phosphate => CMP + H+ + Phosphatidylglycerophosphate (didodecanoyl, n-C12:0)  (cytosol)
   Genes: pgsA
   MetaNetX MNXR102589

20. Phosphatidylglycerol phosphate phosphatase (n-C14:0), EC 3.1.3.27
   H2O + Phosphatidylglycerophosphate (didodecanoyl, n-C12:0) => Phosphatidylglycerol (didodecanoyl, n-C12:0) + Phosphate  (cytosol)
   Genes: pgpB or pgpA
   MetaNetX MNXR102560

21. Lysophospholipase L2 (acyltransferase, 2-acyl-glycerophosphoglycerol, n-C12:0)
   2-Acyl-sn-glycero-3-phosphoglycerol (n-C12:0) + Phosphatidylglycerol (didodecanoyl, n-C12:0) => Acyl phosphatidylglycerol (n-C12:0) + Glycerophosphoglycerol  (cytosol)
   Genes: pldB
   MetaNetX MNXR101176

22. Lysophospholipase L2 (acyltransferase, 2-acyl-glycerophosphoethanolamine, n-C12:0)
   2-Acyl-sn-glycero-3-phosphoethanolamine (n-C12:0) + Phosphatidylglycerol (didodecanoyl, n-C12:0) => Acyl phosphatidylglycerol (n-C12:0) + Sn-Glycero-3-phosphoethanolamine  (cytosol)
   Genes: pldB
   MetaNetX MNXR101169

23. Glycerophosphodiester phosphodiesterase (Glycerophosphoethanolamine), EC 3.1.4.46, 3.1.4.2
   Sn-Glycero-3-phosphoethanolamine + H2O => Ethanolamine + Glycerol 3-phosphate + H+  (cytosol)
   Genes: ugpQ
   Rhea 29320, 29322; KEGG R01470; MetaNetX MNXR100411

24. Acyl-phosphate:glycerol-3-phosphate acyltransferase (C14:0)
   Glycerol 3-phosphate + Tetradecanoyl-phosphate (n-C14:0) => 1-tetradecanoyl-sn-glycerol 3-phosphate + H+ + Phosphate  (cytosol)
   Genes: ygiH
   MetaNetX MNXR95870

25. 1-tetradecanoyl-sn-glycerol 3-phosphate O-acyltransferase (n-C14:0), EC 2.3.1.51
   1-tetradecanoyl-sn-glycerol 3-phosphate + Myristoyl-ACP (n-C14:0ACP) => Acyl carrier protein + 1,2-ditetradecanoyl-sn-glycerol 3-phosphate  (cytosol)
   Genes: plsC
   MetaNetX MNXR95559

26. CDP-diacylglycerol synthetase (n-C14:0), EC 2.7.7.41
   CTP + H+ + 1,2-ditetradecanoyl-sn-glycerol 3-phosphate => CDP-1,2-ditetradecanoylglycerol + Diphosphate  (cytosol)
   Genes: cdsA1
   MetaNetX MNXR97155

27. CDP-Diacylglycerol pyrophostatase (n-C14:0), EC 3.6.1.26
   CDP-1,2-ditetradecanoylglycerol + H2O => CMP + 2 H+ + 1,2-ditetradecanoyl-sn-glycerol 3-phosphate  (cytosol)
   Genes: cdh
   MetaNetX MNXR96501

28. Phosphatidate phosphatase (n-C14:0)
   H2O + 1,2-ditetradecanoyl-sn-glycerol 3-phosphate => 1,2-Diacyl-sn-glycerol (ditetradecanoyl, n-C14:0) + Phosphate  (cytosol)
   Genes: pgpB
   MetaNetX MNXR102348

29. Diacylglycerol kinase (n-C14:0)
   1,2-Diacyl-sn-glycerol (ditetradecanoyl, n-C14:0) + ATP => ADP + H+ + 1,2-ditetradecanoyl-sn-glycerol 3-phosphate  (cytosol)
   Genes: dgkA
   MetaNetX MNXR97092

30. Phosphatidylglycerol synthase (n-C14:0)
   CDP-1,2-ditetradecanoylglycerol + Glycerol 3-phosphate => CMP + H+ + Phosphatidylglycerophosphate (ditetradecanoyl, n-C14:0)  (cytosol)
   Genes: pgsA
   MetaNetX MNXR102590

31. Phosphatidylglycerol phosphate phosphatase (n-C14:0)
   H2O + Phosphatidylglycerophosphate (ditetradecanoyl, n-C14:0) => Phosphatidylglycerol (ditetradecanoyl, n-C14:0) + Phosphate  (cytosol)
   Genes: pgpB or pgpA
   MetaNetX MNXR102561

32. Lysophospholipase L2 (acyltransferase, 2-acyl-glycerophosphoglycerol, n-C14:0)
   2-Acyl-sn-glycero-3-phosphoglycerol (n-C14:0) + Phosphatidylglycerol (ditetradecanoyl, n-C14:0) => Acyl phosphatidylglycerol (n-C14:0) + Glycerophosphoglycerol  (cytosol)
   Genes: pldB
   MetaNetX MNXR101177

33. Lysophospholipase L2 (acyltransferase, 2-acyl-glycerophosphoethanolamine, n-C14:0)
   2-Acyl-sn-glycero-3-phosphoethanolamine (n-C14:0) + Phosphatidylglycerol (ditetradecanoyl, n-C14:0) => Acyl phosphatidylglycerol (n-C14:0) + Sn-Glycero-3-phosphoethanolamine  (cytosol)
   Genes: pldB
   MetaNetX MNXR101170

34. Phosphatidylserine syntase (n-C14:0)
   CDP-1,2-ditetradecanoylglycerol + L-Serine => CMP + H+ + Phosphatidylserine (ditetradecanoyl, n-C14:0)  (cytosol)
   Genes: pssA
   MetaNetX MNXR103267

35. Phosphatidylserine decarboxylase (n-C14:0)
   H+ + Phosphatidylserine (ditetradecanoyl, n-C14:0) => CO2 + Phosphatidylethanolamine (ditetradecanoyl, n-C14:0)  (cytosol)
   Genes: psd
   MetaNetX MNXR103230

36. Acyl-phosphate:glycerol-3-phosphate acyltransferase (C14:1)
   Glycerol 3-phosphate + Tetradecanoyl-phosphate (n-C14:1) => 1-tetradec-7-enoyl-sn-glycerol 3-phosphate + H+ + Phosphate  (cytosol)
   Genes: ygiH
   MetaNetX MNXR95871

37. 1-tetradec-7-enoyl-sn-glycerol 3-phosphate O-acyltransferase (n-C14:1), EC 2.3.1.51
   1-tetradec-7-enoyl-sn-glycerol 3-phosphate + Cis-tetradec-7-enoyl-[acyl-carrier protein] (n-C14:1) => Acyl carrier protein + 1,2-ditetradec-7-enoyl-sn-glycerol 3-phosphate  (cytosol)
   Genes: plsC
   MetaNetX MNXR95560

38. CDP-diacylglycerol synthetase (n-C14:1), EC 2.7.7.41
   CTP + H+ + 1,2-ditetradec-7-enoyl-sn-glycerol 3-phosphate => CDP-1,2-ditetradec-7-enoylglycerol + Diphosphate  (cytosol)
   Genes: cdsA1
   MetaNetX MNXR97156

39. CDP-Diacylglycerol pyrophostatase (n-C14:1), EC 3.6.1.26
   CDP-1,2-ditetradec-7-enoylglycerol + H2O => CMP + 2 H+ + 1,2-ditetradec-7-enoyl-sn-glycerol 3-phosphate  (cytosol)
   Genes: cdh
   MetaNetX MNXR96502

40. Phosphatidate phosphatase (n-C14:1)
   H2O + 1,2-ditetradec-7-enoyl-sn-glycerol 3-phosphate => 1,2-Diacyl-sn-glycerol (ditetradec-7-enoyl, n-C14:1) + Phosphate  (cytosol)
   Genes: pgpB
   MetaNetX MNXR102349

41. Diacylglycerol kinase (n-C14:1)
   1,2-Diacyl-sn-glycerol (ditetradec-7-enoyl, n-C14:1) + ATP => ADP + H+ + 1,2-ditetradec-7-enoyl-sn-glycerol 3-phosphate  (cytosol)
   Genes: dgkA
   MetaNetX MNXR97093

42. Phosphatidylglycerol synthase (n-C14:1)
   CDP-1,2-ditetradec-7-enoylglycerol + Glycerol 3-phosphate => CMP + H+ + Phosphatidylglycerophosphate (ditetradec-7-enoyl, n-C14:1)  (cytosol)
   Genes: pgsA
   MetaNetX MNXR102591

43. Phosphatidylglycerol phosphate phosphatase (n-C14:1)
   H2O + Phosphatidylglycerophosphate (ditetradec-7-enoyl, n-C14:1) => Phosphatidylglycerol (ditetradec-7-enoyl, n-C14:1) + Phosphate  (cytosol)
   Genes: pgpB or pgpA
   MetaNetX MNXR102562

44. Lysophospholipase L2 (acyltransferase, 2-acyl-glycerophosphoglycerol, n-C14:1)
   2-Acyl-sn-glycero-3-phosphoglycerol (n-C14:1) + Phosphatidylglycerol (ditetradec-7-enoyl, n-C14:1) => Acyl phosphatidylglycerol (n-C14:1) + Glycerophosphoglycerol  (cytosol)
   Genes: pldB
   MetaNetX MNXR101178

45. Lysophospholipase L2 (acyltransferase, 2-acyl-glycerophosphoethanolamine, n-C14:1)
   2-Acyl-sn-glycero-3-phosphoethanolamine (n-C14:1) + Phosphatidylglycerol (ditetradec-7-enoyl, n-C14:1) => Acyl phosphatidylglycerol (n-C14:1) + Sn-Glycero-3-phosphoethanolamine  (cytosol)
   Genes: pldB
   MetaNetX MNXR101171

46. Phosphatidylserine syntase (n-C14:1)
   CDP-1,2-ditetradec-7-enoylglycerol + L-Serine => CMP + H+ + Phosphatidylserine (ditetradec-7-enoyl, n-C14:1)  (cytosol)
   Genes: pssA
   MetaNetX MNXR103268

47. Phosphatidylserine decarboxylase (n-C14:1)
   H+ + Phosphatidylserine (ditetradec-7-enoyl, n-C14:1) => CO2 + Phosphatidylethanolamine (ditetradec-7-enoyl, n-C14:1)  (cytosol)
   Genes: psd
   MetaNetX MNXR103231

48. Acyl-phosphate:glycerol-3-phosphate acyltransferase (C16:0)
   Glycerol 3-phosphate + Hexadecanoyl-phosphate (n-C16:0) => 1-hexadecanoyl-sn-glycerol 3-phosphate + H+ + Phosphate  (cytosol)
   Genes: ygiH
   MetaNetX MNXR95872

49. 1-hexadecanoyl-sn-glycerol 3-phosphate O-acyltransferase (n-C16:0), EC 2.3.1.51
   1-hexadecanoyl-sn-glycerol 3-phosphate + Palmitoyl-ACP (n-C16:0ACP) => Acyl carrier protein + 1,2-dihexadecanoyl-sn-glycerol 3-phosphate  (cytosol)
   Genes: plsC
   MetaNetX MNXR95561

50. CDP-diacylglycerol synthetase (n-C16:0), EC 2.7.7.41
   CTP + H+ + 1,2-dihexadecanoyl-sn-glycerol 3-phosphate => CDP-1,2-dihexadecanoylglycerol + Diphosphate  (cytosol)
   Genes: cdsA1
   MetaNetX MNXR97157

51. CDP-Diacylglycerol pyrophostatase (n-C16:0), EC 3.6.1.26
   CDP-1,2-dihexadecanoylglycerol + H2O => CMP + 2 H+ + 1,2-dihexadecanoyl-sn-glycerol 3-phosphate  (cytosol)
   Genes: cdh
   MetaNetX MNXR96503

52. Phosphatidate phosphatase (n-C16:0), EC 3.1.3.4
   H2O + 1,2-dihexadecanoyl-sn-glycerol 3-phosphate => 1,2-Diacyl-sn-glycerol (dihexadecanoyl, n-C16:0) + Phosphate  (cytosol)
   Genes: pgpB
   MetaNetX MNXR102350

53. Diacylglycerol kinase (n-C16:0), EC 2.7.1.107
   1,2-Diacyl-sn-glycerol (dihexadecanoyl, n-C16:0) + ATP => ADP + H+ + 1,2-dihexadecanoyl-sn-glycerol 3-phosphate  (cytosol)
   Genes: dgkA
   MetaNetX MNXR97094

54. Phosphatidylglycerol synthase (n-C16:0), EC 2.7.8.5
   CDP-1,2-dihexadecanoylglycerol + Glycerol 3-phosphate => CMP + H+ + Phosphatidylglycerophosphate (dihexadecanoyl, n-C16:0)  (cytosol)
   Genes: pgsA
   MetaNetX MNXR102592

55. Phosphatidylglycerol phosphate phosphatase (n-C16:0), EC 3.1.3.27
   H2O + Phosphatidylglycerophosphate (dihexadecanoyl, n-C16:0) => Phosphatidylglycerol (dihexadecanoyl, n-C16:0) + Phosphate  (cytosol)
   Genes: pgpA or pgpB
   MetaNetX MNXR102563

56. Lysophospholipase L2 (acyltransferase, 2-acyl-glycerophosphoglycerol, n-C16:0)
   2-Acyl-sn-glycero-3-phosphoglycerol (n-C16:0) + Phosphatidylglycerol (dihexadecanoyl, n-C16:0) => Acyl phosphatidylglycerol (n-C16:0) + Glycerophosphoglycerol  (cytosol)
   Genes: pldB
   MetaNetX MNXR101179

57. Lysophospholipase L2 (acyltransferase, 2-acyl-glycerophosphoethanolamine, n-C16:0)
   2-Acyl-sn-glycero-3-phosphoethanolamine (n-C16:0) + Phosphatidylglycerol (dihexadecanoyl, n-C16:0) => Acyl phosphatidylglycerol (n-C16:0) + Sn-Glycero-3-phosphoethanolamine  (cytosol)
   Genes: pldB
   MetaNetX MNXR101172

58. Phosphatidylserine syntase (n-C16:0), EC 2.7.8.8
   CDP-1,2-dihexadecanoylglycerol + L-Serine => CMP + H+ + Phosphatidylserine (dihexadecanoyl, n-C16:0)  (cytosol)
   Genes: pssA
   MetaNetX MNXR103269

59. Phosphatidylserine decarboxylase (n-C16:0), EC 4.1.1.65
   H+ + Phosphatidylserine (dihexadecanoyl, n-C16:0) => CO2 + Phosphatidylethanolamine (dihexadecanoyl, n-C16:0)  (cytosol)
   Genes: psd
   MetaNetX MNXR103232

60. Acyl-phosphate:glycerol-3-phosphate acyltransferase (C18:0)
   Glycerol 3-phosphate + Octadecanoyl-phosphate (n-C18:0) => 1-octadecanoyl-sn-glycerol 3-phosphate + H+ + Phosphate  (cytosol)
   Genes: ygiH
   MetaNetX MNXR95874

61. 1-octadecanoyl-sn-glycerol 3-phosphate O-acyltransferase (n-C18:0), EC 2.3.1.51
   1-octadecanoyl-sn-glycerol 3-phosphate + Octadecanoyl-ACP (n-C18:0ACP) => Acyl carrier protein + 1,2-dioctadecanoyl-sn-glycerol 3-phosphate  (cytosol)
   Genes: plsC
   MetaNetX MNXR95565

62. CDP-diacylglycerol synthetase (n-C18:0), EC 2.7.7.41
   CTP + H+ + 1,2-dioctadecanoyl-sn-glycerol 3-phosphate => CDP-1,2-dioctadecanoylglycerol + Diphosphate  (cytosol)
   Genes: cdsA1
   MetaNetX MNXR97160

63. CDP-Diacylglycerol pyrophostatase (n-C18:0), EC 3.6.1.26
   CDP-1,2-dioctadecanoylglycerol + H2O => CMP + 2 H+ + 1,2-dioctadecanoyl-sn-glycerol 3-phosphate  (cytosol)
   Genes: cdh
   MetaNetX MNXR96506

64. Phosphatidate phosphatase (n-C18:0)
   H2O + 1,2-dioctadecanoyl-sn-glycerol 3-phosphate => 1,2-Diacyl-sn-glycerol (dioctadecanoyl, n-C18:0) + Phosphate  (cytosol)
   Genes: pgpB
   MetaNetX MNXR102354

65. Diacylglycerol kinase (n-C18:0)
   1,2-Diacyl-sn-glycerol (dioctadecanoyl, n-C18:0) + ATP => ADP + H+ + 1,2-dioctadecanoyl-sn-glycerol 3-phosphate  (cytosol)
   Genes: dgkA
   MetaNetX MNXR97098

66. Phosphatidylglycerol synthase (n-C18:0), EC 2.7.8.5
   CDP-1,2-dioctadecanoylglycerol + Glycerol 3-phosphate => CMP + H+ + Phosphatidylglycerophosphate (dioctadecanoyl, n-C18:0)  (cytosol)
   Genes: pgsA
   MetaNetX MNXR102595

67. Phosphatidylglycerol phosphate phosphatase (n-C18:0), EC 3.1.3.27
   H2O + Phosphatidylglycerophosphate (dioctadecanoyl, n-C18:0) => Phosphatidylglycerol (dioctadecanoyl, n-C18:0) + Phosphate  (cytosol)
   Genes: pgpA or pgpB
   MetaNetX MNXR102566

68. Lysophospholipase L2 (acyltransferase, 2-acyl-glycerophosphoethanolamine, n-C18:0)
   2-Acyl-sn-glycero-3-phosphoethanolamine (n-C18:0) + Phosphatidylglycerol (dioctadecanoyl, n-C18:0) => Acyl phosphatidylglycerol (n-C18:0) + Sn-Glycero-3-phosphoethanolamine  (cytosol)
   Genes: pldB
   MetaNetX MNXR101174

69. Lysophospholipase L2 (acyltransferase, 2-acyl-glycerophosphoglycerol, n-C18:0)
   2-Acyl-sn-glycero-3-phosphoglycerol (n-C18:0) + Phosphatidylglycerol (dioctadecanoyl, n-C18:0) => Acyl phosphatidylglycerol (n-C18:0) + Glycerophosphoglycerol  (cytosol)
   Genes: pldB
   MetaNetX MNXR101181

70. Phosphatidylserine syntase (n-C18:0), EC 2.7.8.8
   CDP-1,2-dioctadecanoylglycerol + L-Serine => CMP + H+ + Phosphatidylserine (dioctadecanoyl, n-C18:0)  (cytosol)
   Genes: pssA
   MetaNetX MNXR103271

71. Phosphatidylserine decarboxylase (n-C18:0), EC 4.1.1.65
   H+ + Phosphatidylserine (dioctadecanoyl, n-C18:0) => CO2 + Phosphatidylethanolamine (dioctadecanoyl, n-C18:0)  (cytosol)
   Genes: psd
   MetaNetX MNXR103234

72. Acyl-phosphate:glycerol-3-phosphate acyltransferase (C18:1)
   Glycerol 3-phosphate + Octadecanoyl-phosphate (n-C18:1) => 1-octadec-11-enoyl-sn-glycerol 3-phosphate + H+ + Phosphate  (cytosol)
   Genes: ygiH
   MetaNetX MNXR95875

73. 1-octadec-7-enoyl-sn-glycerol 3-phosphate O-acyltransferase (n-C18:1), EC 2.3.1.51
   1-octadec-11-enoyl-sn-glycerol 3-phosphate + Cis-octadec-11-enoyl-[acyl-carrier protein] (n-C18:1) => Acyl carrier protein + 1,2-dioctadec-11-enoyl-sn-glycerol 3-phosphate  (cytosol)
   Genes: plsC
   MetaNetX MNXR95567

74. CDP-diacylglycerol synthetase (n-C18:1), EC 2.7.7.41
   CTP + H+ + 1,2-dioctadec-11-enoyl-sn-glycerol 3-phosphate => CDP-1,2-dioctadec-11-enoylglycerol + Diphosphate  (cytosol)
   Genes: cdsA1
   MetaNetX MNXR97161

75. CDP-Diacylglycerol pyrophostatase (n-C18:1), EC 3.6.1.26
   CDP-1,2-dioctadec-11-enoylglycerol + H2O => CMP + 2 H+ + 1,2-dioctadec-11-enoyl-sn-glycerol 3-phosphate  (cytosol)
   Genes: cdh
   MetaNetX MNXR96507

76. Phosphatidate phosphatase (n-C18:1)
   H2O + 1,2-dioctadec-11-enoyl-sn-glycerol 3-phosphate => 1,2-Diacyl-sn-glycerol (dioctadec-11-enoyl, n-C18:1) + Phosphate  (cytosol)
   Genes: pgpB
   MetaNetX MNXR102356

77. Diacylglycerol kinase (n-C18:1)
   1,2-Diacyl-sn-glycerol (dioctadec-11-enoyl, n-C18:1) + ATP => ADP + H+ + 1,2-dioctadec-11-enoyl-sn-glycerol 3-phosphate  (cytosol)
   Genes: dgkA
   MetaNetX MNXR97100

78. Phosphatidylglycerol synthase (n-C18:1), EC 2.7.8.5
   CDP-1,2-dioctadec-11-enoylglycerol + Glycerol 3-phosphate => CMP + H+ + Phosphatidylglycerophosphate (dioctadec-11-enoyl, n-C18:1)  (cytosol)
   Genes: pgsA
   MetaNetX MNXR102596

79. Phosphatidylglycerol phosphate phosphatase (n-C18:1), EC 3.1.3.27
   H2O + Phosphatidylglycerophosphate (dioctadec-11-enoyl, n-C18:1) => Phosphatidylglycerol (dioctadec-11-enoyl, n-C18:1) + Phosphate  (cytosol)
   Genes: pgpB or pgpA
   MetaNetX MNXR102567

80. Cyclopropane fatty acid synthase (Phosphatidylglycerol, n-C18:0), EC 2.1.1.79
   2 S-Adenosyl-L-methionine + Phosphatidylglycerol (dioctadec-11-enoyl, n-C18:1) => 2 S-Adenosyl-L-homocysteine + Cyclopropane phosphatidylglycerol (dioctadec-11,12-cyclo-anoyl, n-C18:0 cyclo) + 2 H+  (cytosol)
   Genes: cfa
   MetaNetX MNXR96655

81. Lysophospholipase L2 (acyltransferase, 2-acyl-glycerophosphoethanolamine, n-C18:1)
   2-Acyl-sn-glycero-3-phosphoethanolamine (n-C18:1) + Phosphatidylglycerol (dioctadec-11-enoyl, n-C18:1) => Acyl phosphatidylglycerol (n-C18:1) + Sn-Glycero-3-phosphoethanolamine  (cytosol)
   Genes: pldB
   MetaNetX MNXR101175

82. Lysophospholipase L2 (acyltransferase, 2-acyl-glycerophosphoglycerol, n-C18:1)
   2-Acyl-sn-glycero-3-phosphoglycerol (n-C18:1) + Phosphatidylglycerol (dioctadec-11-enoyl, n-C18:1) => Acyl phosphatidylglycerol (n-C18:1) + Glycerophosphoglycerol  (cytosol)
   Genes: pldB
   MetaNetX MNXR101182

83. Phosphatidylserine syntase (n-C18:1), EC 2.7.8.8
   CDP-1,2-dioctadec-11-enoylglycerol + L-Serine => CMP + H+ + Phosphatidylserine (dioctadec-11-enoyl, n-C18:1)  (cytosol)
   Genes: pssA
   MetaNetX MNXR103272

84. Phosphatidylserine decarboxylase (n-C18:1), EC 4.1.1.65
   H+ + Phosphatidylserine (dioctadec-11-enoyl, n-C18:1) => CO2 + Phosphatidylethanolamine (dioctadec-11-enoyl, n-C18:1)  (cytosol)
   Genes: psd
   MetaNetX MNXR103235

85. Cyclopropane fatty acid synthase (Phosphatidylethanolamine, n-C18:0), EC 2.1.1.79
   2 S-Adenosyl-L-methionine + Phosphatidylethanolamine (dioctadec-11-enoyl, n-C18:1) => 2 S-Adenosyl-L-homocysteine + Cyclopropane phosphatidylethanolamine (dioctadec-11,12-cyclo-anoyl, n-C18:0 cyclo) + 2 H+  (cytosol)
   Genes: cfa
   MetaNetX MNXR96654

86. Glycerol-3-phosphate acyltransferase (C12:0), EC 2.3.1.15
   Dodecanoyl-ACP (n-C12:0ACP) + Glycerol 3-phosphate => 1-dodecanoyl-sn-glycerol 3-phosphate + Acyl carrier protein  (cytosol)
   Genes: acpP and plsB
   MetaNetX MNXR99854

87. Glycerol-3-phosphate acyltransferase (C14:0), EC 2.3.1.15
   Glycerol 3-phosphate + Myristoyl-ACP (n-C14:0ACP) => 1-tetradecanoyl-sn-glycerol 3-phosphate + Acyl carrier protein  (cytosol)
   Genes: acpP and plsB
   MetaNetX MNXR99855

88. Glycerol-3-phosphate acyltransferase (C14:1), EC 2.3.1.15
   Glycerol 3-phosphate + Cis-tetradec-7-enoyl-[acyl-carrier protein] (n-C14:1) => 1-tetradec-7-enoyl-sn-glycerol 3-phosphate + Acyl carrier protein  (cytosol)
   Genes: acpP and plsB
   MetaNetX MNXR99856

89. Glycerol-3-phosphate acyltransferase (C16:0), EC 2.3.1.15
   Glycerol 3-phosphate + Palmitoyl-ACP (n-C16:0ACP) => 1-hexadecanoyl-sn-glycerol 3-phosphate + Acyl carrier protein  (cytosol)
   Genes: acpP and plsB
   MetaNetX MNXR99857

90. Glycerol-3-phosphate acyltransferase (C16:1), EC 2.3.1.15
   Glycerol 3-phosphate + Cis-hexadec-9-enoyl-[acyl-carrier protein] (n-C16:1) => 1-hexadec-9-enoyl-sn-glycerol 3-phosphate + Acyl carrier protein  (cytosol)
   Genes: acpP and plsB
   MetaNetX MNXR99859

91. Glycerol-3-phosphate acyltransferase (C18:0), EC 2.3.1.15
   Glycerol 3-phosphate + Octadecanoyl-ACP (n-C18:0ACP) => 1-octadecanoyl-sn-glycerol 3-phosphate + Acyl carrier protein  (cytosol)
   Genes: acpP and plsB
   MetaNetX MNXR99860

92. Glycerol-3-phosphate acyltransferase (C18:1), EC 2.3.1.15
   Glycerol 3-phosphate + Cis-octadec-11-enoyl-[acyl-carrier protein] (n-C18:1) => 1-octadec-11-enoyl-sn-glycerol 3-phosphate + Acyl carrier protein  (cytosol)
   Genes: acpP and plsB
   MetaNetX MNXR99862

93. Phosphatidylserine syntase (n-C12:0), EC 2.7.8.8
   CDP-1,2-didodecanoylglycerol + L-Serine => CMP + H+ + Phosphatidylserine (didodecanoyl, n-C12:0)  (cytosol)
   Genes: pssA
   MetaNetX MNXR103266

94. Phosphatidylserine decarboxylase (n-C12:0), EC 4.1.1.65
   H+ + Phosphatidylserine (didodecanoyl, n-C12:0) => CO2 + Phosphatidylethanolamine (didodecanoyl, n-C12:0)  (cytosol)
   Genes: psd
   MetaNetX MNXR103229

95. Lysophospholipase L2 (acyltransferase, 2-acyl-glycerophosphoethanolamine, n-C16:1)
   2-Acyl-sn-glycero-3-phosphoethanolamine (n-C16:1) + Phosphatidylglycerol (dihexadec-9-enoyl, n-C16:1) => Acyl phosphatidylglycerol (n-C16:1) + Sn-Glycero-3-phosphoethanolamine  (cytosol)
   Genes: pldB
   MetaNetX MNXR101173

96. Phosphatidylserine syntase (n-C16:1), EC 2.7.8.8
   CDP-1,2-dihexadec-9-enoylglycerol + L-Serine => CMP + H+ + Phosphatidylserine (dihexadec-9-enoyl, n-C16:1)  (cytosol)
   Genes: pssA
   MetaNetX MNXR103270

97. Phosphatidylserine decarboxylase (n-C16:1), EC 4.1.1.65
   H+ + Phosphatidylserine (dihexadec-9-enoyl, n-C16:1) => CO2 + Phosphatidylethanolamine (dihexadec-9enoyl, n-C16:1)  (cytosol)
   Genes: psd
   MetaNetX MNXR103233

98. Cyclopropane fatty acid synthase (Phosphatidylethanolamine, n-C16:0), EC 2.1.1.79
   2 S-Adenosyl-L-methionine + Phosphatidylethanolamine (dihexadec-9enoyl, n-C16:1) => 2 S-Adenosyl-L-homocysteine + Cyclopropane phosphatidylethanolamine (dihexadec-9,10-cyclo-anoyl, n-C16:0 cyclo) + 2 H+  (cytosol)
   Genes: cfa
   MetaNetX MNXR96652

99. Acylphosphatase (C16:1)
   H2O + Hexadecanoyl-phosphate (n-C16:1) => 2 H+ + Hexadecenoate (n-C16:1) + Phosphate  (cytosol)
   Genes: yccX
   MetaNetX MNXR95880

100. 2-acyl-glycerophospho-glycerol acyltransferase (n-C16:1)
   2-Acyl-sn-glycero-3-phosphoglycerol (n-C16:1) + ATP + Hexadecenoate (n-C16:1) => AMP + Phosphatidylglycerol (dihexadec-9-enoyl, n-C16:1) + Diphosphate  (cytosol)
   Genes: aas
   MetaNetX MNXR94775

101. 2-acyl-glycerophospho-ethanolamine acyltransferase (n-C16:1)
   2-Acyl-sn-glycero-3-phosphoethanolamine (n-C16:1) + ATP + Hexadecenoate (n-C16:1) => AMP + Phosphatidylethanolamine (dihexadec-9enoyl, n-C16:1) + Diphosphate  (cytosol)
   Genes: aas
   MetaNetX MNXR94761

102. Acyl-(acyl carrier protein):phosphate acyltransferase (C18:0)
   H+ + Octadecanoyl-ACP (n-C18:0ACP) + Phosphate => Acyl carrier protein + Octadecanoyl-phosphate (n-C18:0)  (cytosol)
   Genes: acpP and plsX
   MetaNetX MNXR95400

103. Acylphosphatase (C18:0)
   H2O + Octadecanoyl-phosphate (n-C18:0) => 2 H+ + Octadecanoate (n-C18:0) + Phosphate  (cytosol)
   Genes: yccX
   MetaNetX MNXR95881

104. 2-acyl-glycerophospho-glycerol acyltransferase (n-C18:0)
   2-Acyl-sn-glycero-3-phosphoglycerol (n-C18:0) + ATP + Octadecanoate (n-C18:0) => AMP + Phosphatidylglycerol (dioctadecanoyl, n-C18:0) + Diphosphate  (cytosol)
   Genes: aas
   MetaNetX MNXR94776

105. 2-acyl-glycerophospho-ethanolamine acyltransferase (n-C18:0), EC 2.3.1.40
   2-Acyl-sn-glycero-3-phosphoethanolamine (n-C18:0) + ATP + Octadecanoate (n-C18:0) => AMP + Phosphatidylethanolamine (dioctadecanoyl, n-C18:0) + Diphosphate  (cytosol)
   Genes: aas
   MetaNetX MNXR94762

106. Acyl-(acyl carrier protein):phosphate acyltransferase (C18:1)
   H+ + Cis-octadec-11-enoyl-[acyl-carrier protein] (n-C18:1) + Phosphate => Acyl carrier protein + Octadecanoyl-phosphate (n-C18:1)  (cytosol)
   Genes: acpP and plsX
   MetaNetX MNXR95401

107. Acylphosphatase (C18:1)
   H2O + Octadecanoyl-phosphate (n-C18:1) => 2 H+ + Octadecenoate (n-C18:1) + Phosphate  (cytosol)
   Genes: yccX
   MetaNetX MNXR95882

108. 2-acyl-glycerophospho-glycerol acyltransferase (n-C18:1)
   2-Acyl-sn-glycero-3-phosphoglycerol (n-C18:1) + ATP + Octadecenoate (n-C18:1) => AMP + Phosphatidylglycerol (dioctadec-11-enoyl, n-C18:1) + Diphosphate  (cytosol)
   Genes: aas
   MetaNetX MNXR94777

109. 2-acyl-glycerophospho-ethanolamine acyltransferase (n-C18:1)
   2-Acyl-sn-glycero-3-phosphoethanolamine (n-C18:1) + ATP + Octadecenoate (n-C18:1) => AMP + Phosphatidylethanolamine (dioctadec-11-enoyl, n-C18:1) + Diphosphate  (cytosol)
   Genes: aas
   MetaNetX MNXR94763

110. Acyl-(acyl carrier protein):phosphate acyltransferase (C12:0)
   Dodecanoyl-ACP (n-C12:0ACP) + H+ + Phosphate => Acyl carrier protein + Dodecanoly-phosphate (n-C12:0)  (cytosol)
   Genes: acpP and plsX
   MetaNetX MNXR95395

111. Acylphosphatase (C12:0)
   Dodecanoly-phosphate (n-C12:0) + H2O => Dodecanoate (n-C12:0) + 2 H+ + Phosphate  (cytosol)
   Genes: yccX
   MetaNetX MNXR95876

112. 2-acyl-glycerophospho-glycerol acyltransferase (n-C12:0)
   2-Acyl-sn-glycero-3-phosphoglycerol (n-C12:0) + ATP + Dodecanoate (n-C12:0) => AMP + Phosphatidylglycerol (didodecanoyl, n-C12:0) + Diphosphate  (cytosol)
   Genes: aas
   MetaNetX MNXR94771

113. 2-acyl-glycerophospho-ethanolamine acyltransferase (n-C12:0)
   2-Acyl-sn-glycero-3-phosphoethanolamine (n-C12:0) + ATP + Dodecanoate (n-C12:0) => AMP + Phosphatidylethanolamine (didodecanoyl, n-C12:0) + Diphosphate  (cytosol)
   Genes: aas
   MetaNetX MNXR94757

114. Acyl-(acyl carrier protein):phosphate acyltransferase (C14:0)
   H+ + Myristoyl-ACP (n-C14:0ACP) + Phosphate => Acyl carrier protein + Tetradecanoyl-phosphate (n-C14:0)  (cytosol)
   Genes: acpP and plsX
   MetaNetX MNXR95396

115. Acylphosphatase (C14:0)
   H2O + Tetradecanoyl-phosphate (n-C14:0) => 2 H+ + Phosphate + Tetradecanoate (n-C14:0)  (cytosol)
   Genes: yccX
   MetaNetX MNXR95877

116. 2-acyl-glycerophospho-glycerol acyltransferase (n-C14:0)
   2-Acyl-sn-glycero-3-phosphoglycerol (n-C14:0) + ATP + Tetradecanoate (n-C14:0) => AMP + Phosphatidylglycerol (ditetradecanoyl, n-C14:0) + Diphosphate  (cytosol)
   Genes: aas
   MetaNetX MNXR94772

117. 2-acyl-glycerophospho-ethanolamine acyltransferase (n-C14:0)
   2-Acyl-sn-glycero-3-phosphoethanolamine (n-C14:0) + ATP + Tetradecanoate (n-C14:0) => AMP + Phosphatidylethanolamine (ditetradecanoyl, n-C14:0) + Diphosphate  (cytosol)
   Genes: aas
   MetaNetX MNXR94758

118. Acyl-(acyl carrier protein):phosphate acyltransferase (C14:1)
   H+ + Phosphate + Cis-tetradec-7-enoyl-[acyl-carrier protein] (n-C14:1) => Acyl carrier protein + Tetradecanoyl-phosphate (n-C14:1)  (cytosol)
   Genes: acpP and plsX
   MetaNetX MNXR95397

119. Acylphosphatase (C14:1)
   H2O + Tetradecanoyl-phosphate (n-C14:1) => 2 H+ + Phosphate + Tetradecenoate (n-C14:1)  (cytosol)
   Genes: yccX
   MetaNetX MNXR95878

120. 2-acyl-glycerophospho-glycerol acyltransferase (n-C14:1)
   2-Acyl-sn-glycero-3-phosphoglycerol (n-C14:1) + ATP + Tetradecenoate (n-C14:1) => AMP + Phosphatidylglycerol (ditetradec-7-enoyl, n-C14:1) + Diphosphate  (cytosol)
   Genes: aas
   MetaNetX MNXR94773

121. 2-acyl-glycerophospho-ethanolamine acyltransferase (n-C14:1)
   2-Acyl-sn-glycero-3-phosphoethanolamine (n-C14:1) + ATP + Tetradecenoate (n-C14:1) => AMP + Phosphatidylethanolamine (ditetradec-7-enoyl, n-C14:1) + Diphosphate  (cytosol)
   Genes: aas
   MetaNetX MNXR94759

122. Acyl-(acyl carrier protein):phosphate acyltransferase (C16:0)
   H+ + Palmitoyl-ACP (n-C16:0ACP) + Phosphate => Acyl carrier protein + Hexadecanoyl-phosphate (n-C16:0)  (cytosol)
   Genes: acpP and plsX
   MetaNetX MNXR95398

123. Acylphosphatase (C16:0)
   H2O + Hexadecanoyl-phosphate (n-C16:0) => 2 H+ + Hexadecanoate (n-C16:0) + Phosphate  (cytosol)
   Genes: yccX
   MetaNetX MNXR95879

124. 2-acyl-glycerophospho-glycerol acyltransferase (n-C16:0)
   2-Acyl-sn-glycero-3-phosphoglycerol (n-C16:0) + ATP + Hexadecanoate (n-C16:0) => AMP + Phosphatidylglycerol (dihexadecanoyl, n-C16:0) + Diphosphate  (cytosol)
   Genes: aas
   MetaNetX MNXR94774

Subsystem: Glycerophospholipid Metabolism